Presynaptic depolarization and calcium channel opening

Organism: Homo sapiens
Source: Reactome R-HSA-112308; GO: membrane depolarization (GO:0051899)

Parent pathway: Transmission across Chemical Synapses

Action potentials occur in electrically excitable cells such as neurons, muscles, and endocrine cells. They are initiated by transient opening of voltage dependent sodium channels, causing a rapid, large depolarization of membrane potentials that spread along the axon membrane.
The action potential travels down the axon and reaches the presynaptic terminal depolarizing the membrane in the pre synaptic terminal. The depolarization causes the voltage gated Ca2+ channels to open allowing the influx of Ca2+ that signals the release of neurotransmitter into the synaptic cleft.

Steps:

Step 1. Ca2+ influx through voltage gated Ca2+ channels
Ca2+ influx from the extracellular space into the presynaptic neuron through the Voltage Gated Ca2+ Channels (VGCC), is dependant on the arrival of an action potential at the synaptic bulb. The vesicle fusion and subsequent release of glutamate into the synapse is triggered by this influx of Ca2+. The VGCCs involved here could be of the N, P/Q or R , and L type.
Hyperpolarization of the cell membrane due to KIR3 potassium channel activity inhibits this influx of Ca2+.
Equation: Ca2+ [extracellular region] → Ca2+ [cytosol]
Catalysed by: Voltage Gated Ca2+ Channel [plasma membrane], calcium channel activity
Negative regulators: K+ [extracellular region]
Where:
  Voltage Gated Ca2+ Channel = any of calcium channel multimer of N type VGCC, calcium channel multimer of P/Q type VGCC, calcium channel multimer of R type VGCC
  calcium channel multimer of N type VGCC = complex of CACNB3, CACNG2, CACNA1B, Alpha 2 delta subunits of VGCC
  Alpha 2 delta subunits of VGCC = any of CACNA2D1(1-?), CACNA2D3, CACNA2D2(19-1150)
  calcium channel multimer of P/Q type VGCC = complex of CACNB4, CACNG2, Alpha 2 delta subunits of VGCC, CACNA1A
  calcium channel multimer of R type VGCC = complex of CACNA1E, CACNG4, beta subunit of VGCC, Alpha 2 delta subunits of VGCC
  beta subunit of VGCC = any of CACNB1, CACNB2, CACNB3, CACNB4
PMID: 8825650
Leads on, in another pathway, to: Release of L-Glutamate at the synapse (in Glutamate Neurotransmitter Release Cycle); Release of acetylcholine at the synapse (in Acetylcholine Neurotransmitter Release Cycle)

Genes (12): CACNA1A, CACNA1B, CACNA1E, CACNA2D1, CACNA2D2, CACNA2D3, CACNB1, CACNB2, CACNB3, CACNB4, CACNG2, CACNG4